Cacodylic Acid (part 1 of 5)
Mus musculus, Comparative Toxicogenomics Database, MeSH D002101

Cacodylic Acid results in decreased expression of mRNA:
- Ahsg, Alb, Bcl2a1d, Ccl11, Cxcl17, Dgkb, Ear10, Gstp1, Gstp2, Higd2a, Krtcap2, Lbp, Mfap2, Mir466f-1, Mir467a-10, Mir467a-3, Mir467a-6, Mir669a-1, Mir669a-10, Mir669a-2, Mir669a-3, Mir669a-4, Mir669a-5, Mir669a-6, Mir669a-7, Mir669a-8, Mir669a-9, Mrgpra3, Or2y11, Or2y6, Or8k53, Per1, Phex, Pla2g1b, Scgb1b21, Sh3bgrl3, Slc27a6, Sly, Speer4b, Ssty1, Ssty2, Stc1, Stfa2l1, Tmem98, Trav13n-4, Upk1a, Vmn2r29, Wdr83os, Zfp125, Zfp640 (PMID 32052077)
- Ca3, Col7a1, Fgf23, Hspa1b, Hspa4l, Hspa8, Hspb1, Hsph1, Map3k12, Map3k6, Oaz1, Sod1, Tgfbr1 (PMID 17441966)
- Agtrap, Fibcd1, Mas1, Npy5r, Or10j3b, Or7a36, Pofut4, Shq1, Ube2g2, Xist (PMID 22246474)
- Fasl, Traf3 (PMID 15345372)
- Pparg (PMID 23221991)

Cacodylic Acid results in increased expression of mRNA:
- Aoc3, Ca13, Ccnc, Cdh4, Cfd, Ctnnd2, Cyp7b1, Gng5, Kpnb1, Map3k14, Map3k5, Mapk8, Mmp13, Mmp14, Mmp17, Mmp9, Mt1, Pcdhb16, Pck1, Pla2g7, Pola1, Pold4, Pole2, Polg, Poli, Sult2a2, Top2a, Ttn, Vegfc (PMID 17441966)
- Adm, Atp6v0a4, Cemip, Chi3l1, Ehd3, Ehmt2, Flg, Gjb4, Krt10, Krt13, Krt15, Krt18, Krt4, Krt5, Krt6a, Krt8, Nppa, Pappa, Pon1, Psca, Rsad2, Slc6a14, Snora69 (PMID 32052077)
- Apol7c, Bad, Bcl2, Casp12, Ddx3y, Eif2s3y, Kdm5d, Krt25, Krtap14, Krtap8-1, Neo1, Uty (PMID 22246474)
- Afp, Cyp3a25, Egr1, Fgf2, Gstm5, Hmox1, Igfbp1, Nqo1 (PMID 15345372)

Cacodylic Acid results in increased expression of protein:
- Bad, Bcl2, Casp12 (PMID 22246474)
- App (PMID 21440049)
- Krt8 (PMID 32052077)

Cacodylic Acid results in increased phosphorylation of protein:
- Mapk1, Mapk3, Mapk8 (PMID 36000705)

Cacodylic Acid results in decreased expression of protein:
- Bid, Fas (PMID 36000705)

Cacodylic Acid results in decreased activity of protein:
- Ache (PMID 21440049)

Cacodylic Acid affects the localization of protein:
- Bax (PMID 36000705)

Cacodylic Acid results in increased activity of protein:
- Chat (PMID 21440049)

Cacodylic Acid results in decreased secretion of protein:
- Tnf (PMID 9548797)

Interactions in context:
- [sodium arsenate co-treated with sodium arsenite co-treated with monomethylarsonic acid co-treated with Cacodylic Acid] results in decreased expression of A2ML1 mRNA (PMID 34876320)
- [sodium arsenate co-treated with sodium arsenite co-treated with monomethylarsonic acid co-treated with Cacodylic Acid] results in increased expression of AACS mRNA (PMID 34876320)
- [sodium arsenate co-treated with sodium arsenite co-treated with monomethylarsonic acid co-treated with Cacodylic Acid] results in increased expression of AARD mRNA (PMID 34876320)
- [sodium arsenate co-treated with sodium arsenite co-treated with monomethylarsonic acid co-treated with Cacodylic Acid] results in increased expression of AB124611 mRNA (PMID 34876320)
- [sodium arsenate co-treated with sodium arsenite co-treated with monomethylarsonic acid co-treated with Cacodylic Acid] results in increased expression of ABCG3 mRNA (PMID 34876320)
- [sodium arsenate co-treated with sodium arsenite co-treated with monomethylarsonic acid co-treated with Cacodylic Acid] results in increased expression of ACAP1 mRNA (PMID 34876320)
- [sodium arsenate co-treated with sodium arsenite co-treated with monomethylarsonic acid co-treated with Cacodylic Acid] results in increased expression of ACOT1 mRNA (PMID 34876320)
- [sodium arsenate co-treated with sodium arsenite co-treated with monomethylarsonic acid co-treated with Cacodylic Acid] results in increased expression of ACOT12 mRNA (PMID 34876320)
- [sodium arsenate co-treated with sodium arsenite co-treated with monomethylarsonic acid co-treated with Cacodylic Acid] results in increased expression of ACOX2 mRNA (PMID 34876320)
- [sodium arsenate co-treated with sodium arsenite co-treated with monomethylarsonic acid co-treated with Cacodylic Acid] results in decreased expression of ACRBP mRNA (PMID 34876320)
- [sodium arsenate co-treated with sodium arsenite co-treated with monomethylarsonic acid co-treated with Cacodylic Acid] results in decreased expression of ADAMTS4 mRNA (PMID 34876320)
- [sodium arsenate co-treated with sodium arsenite co-treated with monomethylarsonic acid co-treated with Cacodylic Acid] results in increased expression of ADAMTS6 mRNA (PMID 34876320)
- [sodium arsenate co-treated with sodium arsenite co-treated with monomethylarsonic acid co-treated with Cacodylic Acid] results in increased expression of ADGRG1 mRNA (PMID 34876320)
- [sodium arsenate co-treated with sodium arsenite co-treated with monomethylarsonic acid co-treated with Cacodylic Acid] results in decreased expression of ADM mRNA (PMID 34876320)
- [sodium arsenate co-treated with sodium arsenite co-treated with monomethylarsonic acid co-treated with Cacodylic Acid] results in decreased expression of ADRA2B mRNA (PMID 34876320)
- [sodium arsenate co-treated with sodium arsenite co-treated with monomethylarsonic acid co-treated with Cacodylic Acid] results in increased expression of ADRB1 mRNA (PMID 34876320)
- [sodium arsenate co-treated with sodium arsenite co-treated with monomethylarsonic acid co-treated with Cacodylic Acid] results in decreased expression of ADRB2 mRNA (PMID 34876320)
- [sodium arsenate co-treated with sodium arsenite co-treated with monomethylarsonic acid co-treated with Cacodylic Acid] results in increased expression of AFF3 mRNA (PMID 34876320)
- [sodium arsenate co-treated with sodium arsenite co-treated with monomethylarsonic acid co-treated with Cacodylic Acid] results in decreased expression of AGR3 mRNA (PMID 34876320)
- [sodium arsenate co-treated with sodium arsenite co-treated with monomethylarsonic acid co-treated with Cacodylic Acid] results in decreased expression of AHDC1 mRNA (PMID 34876320)
- Cacodylic Acid affects the reaction [[Tetrachlorodibenzodioxin results in increased activity of AHR protein] which results in increased expression of CYP1A1 mRNA] (PMID 28134025)
- Cacodylic Acid affects the reaction [[Tetrachlorodibenzodioxin results in increased activity of AHR protein] which results in increased expression of CYP1A1 protein] (PMID 28134025)
- [sodium arsenate co-treated with sodium arsenite co-treated with monomethylarsonic acid co-treated with Cacodylic Acid] results in decreased expression of AK4 mRNA (PMID 34876320)
- [sodium arsenate co-treated with sodium arsenite co-treated with monomethylarsonic acid co-treated with Cacodylic Acid] results in increased expression of AKP3 mRNA (PMID 34876320)
- [sodium arsenate co-treated with sodium arsenite co-treated with monomethylarsonic acid co-treated with Cacodylic Acid] results in increased expression of AKR7A5 mRNA (PMID 34876320)
- Cacodylic Acid results in decreased expression of and results in decreased phosphorylation of AKT1 protein (PMID 36000705)
- [sodium arsenate co-treated with sodium arsenite co-treated with monomethylarsonic acid co-treated with Cacodylic Acid] results in increased expression of ALDOC mRNA (PMID 34876320)
- [sodium arsenate co-treated with sodium arsenite co-treated with monomethylarsonic acid co-treated with Cacodylic Acid] results in decreased expression of ALPK1 mRNA (PMID 34876320)
- [sodium arsenate co-treated with sodium arsenite co-treated with monomethylarsonic acid co-treated with Cacodylic Acid] results in increased expression of ANGPTL7 mRNA (PMID 34876320)
- [sodium arsenate co-treated with sodium arsenite co-treated with monomethylarsonic acid co-treated with Cacodylic Acid] results in increased expression of ANKRD1 mRNA (PMID 34876320)
- [sodium arsenate co-treated with sodium arsenite co-treated with monomethylarsonic acid co-treated with Cacodylic Acid] results in increased expression of ANKRD40CL mRNA (PMID 34876320)
- [sodium arsenate co-treated with sodium arsenite co-treated with monomethylarsonic acid co-treated with Cacodylic Acid] results in increased expression of ANXA8 mRNA (PMID 34876320)
- OGG1 protein inhibits the reaction [Cacodylic Acid results in increased expression of AOC3 mRNA] (PMID 17441966)
- APOE protein affects the susceptibility to Cacodylic Acid (PMID 28728140)
- AS3MT protein affects the reaction [APOE protein affects the susceptibility to Cacodylic Acid] (PMID 28728140)
- [sodium arsenate co-treated with sodium arsenite co-treated with monomethylarsonic acid co-treated with Cacodylic Acid] results in decreased expression of APOL7A mRNA (PMID 34876320)
- [sodium arsenate co-treated with sodium arsenite co-treated with monomethylarsonic acid co-treated with Cacodylic Acid] results in decreased expression of APOL9A mRNA (PMID 34876320)
- [sodium arsenate co-treated with sodium arsenite co-treated with monomethylarsonic acid co-treated with Cacodylic Acid] results in decreased expression of AREG mRNA (PMID 34876320)
- [sodium arsenate co-treated with sodium arsenite co-treated with monomethylarsonic acid co-treated with Cacodylic Acid] results in increased expression of ARHGAP15 mRNA (PMID 34876320)
- [sodium arsenate co-treated with sodium arsenite co-treated with monomethylarsonic acid co-treated with Cacodylic Acid] results in increased expression of ARHGAP25 mRNA (PMID 34876320)
- [sodium arsenate co-treated with sodium arsenite co-treated with monomethylarsonic acid co-treated with Cacodylic Acid] results in increased expression of ARHGAP30 mRNA (PMID 34876320)
- [sodium arsenate co-treated with sodium arsenite co-treated with monomethylarsonic acid co-treated with Cacodylic Acid] results in increased expression of ARHGAP45 mRNA (PMID 34876320)
- [sodium arsenate co-treated with sodium arsenite co-treated with monomethylarsonic acid co-treated with Cacodylic Acid] results in increased expression of ARHGAP8 mRNA (PMID 34876320)
- [sodium arsenate co-treated with sodium arsenite co-treated with monomethylarsonic acid co-treated with Cacodylic Acid] results in increased expression of ARHGDIB mRNA (PMID 34876320)
- [sodium arsenate co-treated with sodium arsenite co-treated with monomethylarsonic acid co-treated with Cacodylic Acid] results in decreased expression of ARHGEF38 mRNA (PMID 34876320)
- [sodium arsenate co-treated with sodium arsenite co-treated with monomethylarsonic acid co-treated with Cacodylic Acid] results in increased expression of ARL5C mRNA (PMID 34876320)
- [sodium arsenate co-treated with sodium arsenite co-treated with monomethylarsonic acid co-treated with Cacodylic Acid] results in decreased expression of ARL9 mRNA (PMID 34876320)
- [sodium arsenate co-treated with sodium arsenite co-treated with monomethylarsonic acid co-treated with Cacodylic Acid] results in increased expression of ASB14 mRNA (PMID 34876320)
- [sodium arsenate co-treated with sodium arsenite co-treated with monomethylarsonic acid co-treated with Cacodylic Acid] results in increased expression of ASB4 mRNA (PMID 34876320)
- [sodium arsenate co-treated with sodium arsenite co-treated with monomethylarsonic acid co-treated with Cacodylic Acid] results in increased expression of ASPRV1 mRNA (PMID 34876320)
- [sodium arsenate co-treated with sodium arsenite co-treated with monomethylarsonic acid co-treated with Cacodylic Acid] results in increased expression of ATCAYOS mRNA (PMID 34876320)
- [sodium arsenate co-treated with sodium arsenite co-treated with monomethylarsonic acid co-treated with Cacodylic Acid] results in decreased expression of ATF3 mRNA (PMID 34876320)
- [sodium arsenate co-treated with sodium arsenite co-treated with monomethylarsonic acid co-treated with Cacodylic Acid] results in increased expression of ATF7IP2 mRNA (PMID 34876320)
- [sodium arsenate co-treated with sodium arsenite co-treated with monomethylarsonic acid co-treated with Cacodylic Acid] results in increased expression of ATP10D mRNA (PMID 34876320)
- [sodium arsenate co-treated with sodium arsenite co-treated with monomethylarsonic acid co-treated with Cacodylic Acid] results in increased expression of ATP7B mRNA (PMID 34876320)
- [sodium arsenate co-treated with sodium arsenite co-treated with monomethylarsonic acid co-treated with Cacodylic Acid] results in decreased expression of B3GALT5 mRNA (PMID 34876320)
- [sodium arsenate co-treated with sodium arsenite co-treated with monomethylarsonic acid co-treated with Cacodylic Acid] results in increased expression of B3GNT5 mRNA (PMID 34876320)
- [sodium arsenate co-treated with sodium arsenite co-treated with monomethylarsonic acid co-treated with Cacodylic Acid] results in increased expression of BANK1 mRNA (PMID 34876320)
- [sodium arsenate co-treated with sodium arsenite co-treated with monomethylarsonic acid co-treated with Cacodylic Acid] results in decreased expression of BANP mRNA (PMID 34876320)
- [sodium arsenate co-treated with sodium arsenite co-treated with monomethylarsonic acid co-treated with Cacodylic Acid] results in decreased expression of BCORL1 mRNA (PMID 34876320)
- [sodium arsenate co-treated with sodium arsenite co-treated with monomethylarsonic acid co-treated with Cacodylic Acid] results in decreased expression of BFAR mRNA (PMID 34876320)
- [sodium arsenate co-treated with sodium arsenite co-treated with monomethylarsonic acid co-treated with Cacodylic Acid] results in increased expression of BHLHE41 mRNA (PMID 34876320)
- [sodium arsenate co-treated with sodium arsenite co-treated with monomethylarsonic acid co-treated with Cacodylic Acid] results in increased expression of BLK mRNA (PMID 34876320)
- [sodium arsenate co-treated with sodium arsenite co-treated with monomethylarsonic acid co-treated with Cacodylic Acid] results in decreased expression of BMAL1 mRNA (PMID 34876320)
- [sodium arsenate co-treated with sodium arsenite co-treated with monomethylarsonic acid co-treated with Cacodylic Acid] results in increased expression of BRI3BP mRNA (PMID 34876320)
- [sodium arsenate co-treated with sodium arsenite co-treated with monomethylarsonic acid co-treated with Cacodylic Acid] results in increased expression of BTK mRNA (PMID 34876320)
- [sodium arsenate co-treated with sodium arsenite co-treated with monomethylarsonic acid co-treated with Cacodylic Acid] results in increased expression of BTLA mRNA (PMID 34876320)
- [sodium arsenate co-treated with sodium arsenite co-treated with monomethylarsonic acid co-treated with Cacodylic Acid] results in increased expression of C1QTNF3 mRNA (PMID 34876320)
- [sodium arsenate co-treated with sodium arsenite co-treated with monomethylarsonic acid co-treated with Cacodylic Acid] results in decreased expression of C4BP mRNA (PMID 34876320)
- [sodium arsenate co-treated with sodium arsenite co-treated with monomethylarsonic acid co-treated with Cacodylic Acid] results in increased expression of CACNA1I mRNA (PMID 34876320)
- [sodium arsenate co-treated with sodium arsenite co-treated with monomethylarsonic acid co-treated with Cacodylic Acid] results in increased expression of CAMK1G mRNA (PMID 34876320)
- [sodium arsenate co-treated with sodium arsenite co-treated with monomethylarsonic acid co-treated with Cacodylic Acid] results in increased expression of CAPN3 mRNA (PMID 34876320)
- [sodium arsenate co-treated with sodium arsenite co-treated with monomethylarsonic acid co-treated with Cacodylic Acid] results in increased expression of CARD11 mRNA (PMID 34876320)
- [sodium arsenate co-treated with sodium arsenite co-treated with monomethylarsonic acid co-treated with Cacodylic Acid] results in increased expression of CARMIL2 mRNA (PMID 34876320)
- [sodium arsenate co-treated with sodium arsenite co-treated with monomethylarsonic acid co-treated with Cacodylic Acid] results in decreased expression of CATSPER4 mRNA (PMID 34876320)
- [sodium arsenate co-treated with sodium arsenite co-treated with monomethylarsonic acid co-treated with Cacodylic Acid] results in increased expression of CCDC122 mRNA (PMID 34876320)
- [sodium arsenate co-treated with sodium arsenite co-treated with monomethylarsonic acid co-treated with Cacodylic Acid] results in increased expression of CCDC162 mRNA (PMID 34876320)
- [sodium arsenate co-treated with sodium arsenite co-treated with monomethylarsonic acid co-treated with Cacodylic Acid] results in decreased expression of CCDC71L mRNA (PMID 34876320)
- [sodium arsenate co-treated with sodium arsenite co-treated with monomethylarsonic acid co-treated with Cacodylic Acid] results in increased expression of CCDC78 mRNA (PMID 34876320)
- [sodium arsenate co-treated with sodium arsenite co-treated with monomethylarsonic acid co-treated with Cacodylic Acid] results in increased expression of CCDC87 mRNA (PMID 34876320)
- [sodium arsenate co-treated with sodium arsenite co-treated with monomethylarsonic acid co-treated with Cacodylic Acid] results in increased expression of CCDC92B mRNA (PMID 34876320)
- [sodium arsenate co-treated with sodium arsenite co-treated with monomethylarsonic acid co-treated with Cacodylic Acid] results in increased expression of CCL22 mRNA (PMID 34876320)
- [sodium arsenate co-treated with sodium arsenite co-treated with monomethylarsonic acid co-treated with Cacodylic Acid] results in decreased expression of CCN1 mRNA (PMID 34876320)
- OGG1 protein inhibits the reaction [Cacodylic Acid results in increased expression of CCNC mRNA] (PMID 17441966)
- [sodium arsenate co-treated with sodium arsenite co-treated with monomethylarsonic acid co-treated with Cacodylic Acid] results in increased expression of CCR6 mRNA (PMID 34876320)
- [sodium arsenate co-treated with sodium arsenite co-treated with monomethylarsonic acid co-treated with Cacodylic Acid] results in increased expression of CCR7 mRNA (PMID 34876320)
- [sodium arsenate co-treated with sodium arsenite co-treated with monomethylarsonic acid co-treated with Cacodylic Acid] results in increased expression of CD180 mRNA (PMID 34876320)
- [sodium arsenate co-treated with sodium arsenite co-treated with monomethylarsonic acid co-treated with Cacodylic Acid] results in increased expression of CD2 mRNA (PMID 34876320)
- [sodium arsenate co-treated with sodium arsenite co-treated with monomethylarsonic acid co-treated with Cacodylic Acid] results in increased expression of CD22 mRNA (PMID 34876320)
- [sodium arsenate co-treated with sodium arsenite co-treated with monomethylarsonic acid co-treated with Cacodylic Acid] results in increased expression of CD28 mRNA (PMID 34876320)
- [sodium arsenate co-treated with sodium arsenite co-treated with monomethylarsonic acid co-treated with Cacodylic Acid] results in increased expression of CD37 mRNA (PMID 34876320)
- [sodium arsenate co-treated with sodium arsenite co-treated with monomethylarsonic acid co-treated with Cacodylic Acid] results in increased expression of CD40 mRNA (PMID 34876320)
- [sodium arsenate co-treated with sodium arsenite co-treated with monomethylarsonic acid co-treated with Cacodylic Acid] results in increased expression of CD46 mRNA (PMID 34876320)
- [sodium arsenate co-treated with sodium arsenite co-treated with monomethylarsonic acid co-treated with Cacodylic Acid] results in increased expression of CD5 mRNA (PMID 34876320)
- [sodium arsenate co-treated with sodium arsenite co-treated with monomethylarsonic acid co-treated with Cacodylic Acid] results in increased expression of CD52 mRNA (PMID 34876320)
- [sodium arsenate co-treated with sodium arsenite co-treated with monomethylarsonic acid co-treated with Cacodylic Acid] results in increased expression of CD53 mRNA (PMID 34876320)
- [sodium arsenate co-treated with sodium arsenite co-treated with monomethylarsonic acid co-treated with Cacodylic Acid] results in increased expression of CD55OS mRNA (PMID 34876320)
- [sodium arsenate co-treated with sodium arsenite co-treated with monomethylarsonic acid co-treated with Cacodylic Acid] results in increased expression of CD6 mRNA (PMID 34876320)
- [sodium arsenate co-treated with sodium arsenite co-treated with monomethylarsonic acid co-treated with Cacodylic Acid] results in increased expression of CD69 mRNA (PMID 34876320)
- [sodium arsenate co-treated with sodium arsenite co-treated with monomethylarsonic acid co-treated with Cacodylic Acid] results in increased expression of CD79A mRNA (PMID 34876320)
- [sodium arsenate co-treated with sodium arsenite co-treated with monomethylarsonic acid co-treated with Cacodylic Acid] results in increased expression of CD79B mRNA (PMID 34876320)
- [sodium arsenate co-treated with sodium arsenite co-treated with monomethylarsonic acid co-treated with Cacodylic Acid] results in increased expression of CD83 mRNA (PMID 34876320)
- [sodium arsenate co-treated with sodium arsenite co-treated with monomethylarsonic acid co-treated with Cacodylic Acid] results in increased expression of CD84 mRNA (PMID 34876320)
- [sodium arsenate co-treated with sodium arsenite co-treated with monomethylarsonic acid co-treated with Cacodylic Acid] results in increased expression of CD86 mRNA (PMID 34876320)
- [sodium arsenate co-treated with sodium arsenite co-treated with monomethylarsonic acid co-treated with Cacodylic Acid] results in decreased expression of CDC42EP2 mRNA (PMID 34876320)
- OGG1 protein inhibits the reaction [Cacodylic Acid results in increased expression of CDH4 mRNA] (PMID 17441966)
- [sodium arsenate co-treated with sodium arsenite co-treated with monomethylarsonic acid co-treated with Cacodylic Acid] results in decreased expression of CDK3 mRNA (PMID 34876320)
- [sodium arsenate co-treated with sodium arsenite co-treated with monomethylarsonic acid co-treated with Cacodylic Acid] results in increased expression of CDKL1 mRNA (PMID 34876320)
- [sodium arsenate co-treated with sodium arsenite co-treated with monomethylarsonic acid co-treated with Cacodylic Acid] results in increased expression of CECR2 mRNA (PMID 34876320)
- [sodium arsenate co-treated with sodium arsenite co-treated with monomethylarsonic acid co-treated with Cacodylic Acid] results in increased expression of CES2F mRNA (PMID 34876320)
- [sodium arsenate co-treated with sodium arsenite co-treated with monomethylarsonic acid co-treated with Cacodylic Acid] results in increased expression of CES2G mRNA (PMID 34876320)
- [sodium arsenate co-treated with sodium arsenite co-treated with monomethylarsonic acid co-treated with Cacodylic Acid] results in increased expression of CFAP47 mRNA (PMID 34876320)
- OGG1 protein inhibits the reaction [Cacodylic Acid results in increased expression of CFD mRNA] (PMID 17441966)
- [sodium arsenate co-treated with sodium arsenite co-treated with monomethylarsonic acid co-treated with Cacodylic Acid] results in decreased expression of CHAD mRNA (PMID 34876320)
- [sodium arsenate co-treated with sodium arsenite co-treated with monomethylarsonic acid co-treated with Cacodylic Acid] results in decreased expression of CHORDC1 mRNA (PMID 34876320)
- [sodium arsenate co-treated with sodium arsenite co-treated with monomethylarsonic acid co-treated with Cacodylic Acid] results in decreased expression of CHRNA9 mRNA (PMID 34876320)
- [sodium arsenate co-treated with sodium arsenite co-treated with monomethylarsonic acid co-treated with Cacodylic Acid] results in increased expression of CHST3 mRNA (PMID 34876320)
- [sodium arsenate co-treated with sodium arsenite co-treated with monomethylarsonic acid co-treated with Cacodylic Acid] results in increased expression of CIART mRNA (PMID 34876320)
- [sodium arsenate co-treated with sodium arsenite co-treated with monomethylarsonic acid co-treated with Cacodylic Acid] results in increased expression of CIITA mRNA (PMID 34876320)
- [sodium arsenate co-treated with sodium arsenite co-treated with monomethylarsonic acid co-treated with Cacodylic Acid] results in increased expression of CILP mRNA (PMID 34876320)
- [sodium arsenate co-treated with sodium arsenite co-treated with monomethylarsonic acid co-treated with Cacodylic Acid] results in increased expression of CIRBP mRNA (PMID 34876320)
- [sodium arsenate co-treated with sodium arsenite co-treated with monomethylarsonic acid co-treated with Cacodylic Acid] results in decreased expression of CLCA3A2 mRNA (PMID 34876320)
- [sodium arsenate co-treated with sodium arsenite co-treated with monomethylarsonic acid co-treated with Cacodylic Acid] results in increased expression of CLCA4B mRNA (PMID 34876320)
- [sodium arsenate co-treated with sodium arsenite co-treated with monomethylarsonic acid co-treated with Cacodylic Acid] results in increased expression of CLCF1 mRNA (PMID 34876320)
- [sodium arsenate co-treated with sodium arsenite co-treated with monomethylarsonic acid co-treated with Cacodylic Acid] results in decreased expression of CLEC2E mRNA (PMID 34876320)
- [sodium arsenate co-treated with sodium arsenite co-treated with monomethylarsonic acid co-treated with Cacodylic Acid] results in increased expression of CLEC2I mRNA (PMID 34876320)
- [sodium arsenate co-treated with sodium arsenite co-treated with monomethylarsonic acid co-treated with Cacodylic Acid] results in increased expression of CLEC7A mRNA (PMID 34876320)
- [sodium arsenate co-treated with sodium arsenite co-treated with monomethylarsonic acid co-treated with Cacodylic Acid] results in increased expression of CLU mRNA (PMID 34876320)
- [sodium arsenate co-treated with sodium arsenite co-treated with monomethylarsonic acid co-treated with Cacodylic Acid] results in increased expression of CNR2 mRNA (PMID 34876320)
- [sodium arsenate co-treated with sodium arsenite co-treated with monomethylarsonic acid co-treated with Cacodylic Acid] results in increased expression of COCH mRNA (PMID 34876320)
- [sodium arsenate co-treated with sodium arsenite co-treated with monomethylarsonic acid co-treated with Cacodylic Acid] results in decreased expression of COL11A2 mRNA (PMID 34876320)
- [sodium arsenate co-treated with sodium arsenite co-treated with monomethylarsonic acid co-treated with Cacodylic Acid] results in decreased expression of COL7A1 mRNA (PMID 34876320)
